# CALCRL+GPER1+RAMP3
Organism: Homo sapiens

Ligands in cell-cell communication lists:
1. ADM (Pro-adrenomedullin): listed by OmniPath ligrecextra
2. ADM2 (Protein ADM2): listed by OmniPath ligrecextra